GNE-617
Rattus norvegicus, Comparative Toxicogenomics Database, MeSH C000591022

Effects on cell and tissue processes:
- GNE-617 results in increased negative regulation of lymphocyte proliferation, in Blood (PMID 25894564)
- GNE-617 results in decreased photoreceptor cell maintenance, in Retina (PMID 25505128)
